CYP4A11, cytochrome P450, family 4, subfamily A, polypeptide 11 (Homo sapiens)

Lipid-related gene in the LIPID MAPS Proteome Database (LMP001335). Gene ID 1579. UniProt Q02928.

Synonyms: CP4Y; CYP4A2; CYP4AII
Map Location: 1p33
EC Number: 1.14.15.3
Summary: This gene encodes a member of the cytochrome P450 superfamily of enzymes. The cytochrome P450 proteins are monooxygenases which catalyze many reactions involved in drug metabolism and synthesis of cholesterol, steroids and other lipids. This protein localizes to the endoplasmic reticulum and hydroxylates medium-chain fatty acids such as laurate and myristate. [provided by RefSeq, Jul 2008]
Catalytic Activity: Octane + 2 reduced rubredoxin + O(2) + 2 H(+) = 1-octanol + 2 oxidized rubredoxin + H(2)O.
Cofactor: Name=heme; Xref=ChEBI
Function: Catalyzes the omega- and (omega-1)-hydroxylation of various fatty acids such as laurate, myristate and palmitate. Has little activity toward prostaglandins A1 and E1. Oxidizes arachidonic acid to 20-hydroxyeicosatetraenoic acid (20-HETE). {ECO
Similarity: Belongs to the cytochrome P450 family.
Subcellular Location: Endoplasmic reticulum membrane; Peripheral membrane protein. Microsome membrane; Peripheral membrane protein.
Tissue Specificity: Kidney and liver.
KEGG pathways: Vascular smooth muscle contraction
Reactome pathways: Synthesis of (16-20)-hydroxyeicosatetraenoic acids (HETE); Synthesis of Leukotrienes (LT) and Eoxins (EX)
GO function: alkane 1-monooxygenase activity (IDA); arachidonic acid epoxygenase activity (IDA); arachidonic acid omega-hydroxylase activity (IEA); heme binding (IEA); iron ion binding (IEA); leukotriene-B4 20-monooxygenase activity (IDA)
GO process: arachidonic acid metabolic process (IDA); cellular lipid metabolic process (TAS); epoxygenase P450 pathway (IDA); fatty acid metabolic process (TAS); leukotriene B4 catabolic process (IDA); leukotriene metabolic process (IDA); long-chain fatty acid metabolic process (IDA); omega-hydroxylase P450 pathway (TAS); oxidation-reduction process (IDA); positive regulation of icosanoid secretion (IMP); pressure natriuresis (IEP); renal water homeostasis (IEP); small molecule metabolic process (TAS); sodium ion homeostasis (IEP); xenobiotic metabolic process (TAS)
GO component: apical plasma membrane (IDA); cytoplasm (IDA); endoplasmic reticulum membrane (TAS); extracellular vesicular exosome (IDA); intracellular membrane-bounded organelle (IDA)
Domains: Cytochrome P450; Cytochrome P450, E-class, group I; Cytochrome P450, conserved site